Organism: Campylobacter jejuni subsp. jejuni serotype O:23/36 (strain 81-176)

Sub-pathway: (S)-tetrahydrodipicolinate from L-aspartate
Step 3 of 4: 4-hydroxy-tetrahydrodipicolinate synthase, gene dapA (CJJ81176_0827), UniProt A1VZF4, EC 4.3.3.7
  L-aspartate 4-semialdehyde + pyruvate = (2S,4S)-4-hydroxy-2,3,4,5-tetrahydrodipicolinate + H2O + H(+) [RHEA:34171]
  Location: Cytoplasm
  Function: Catalyzes the condensation of (S)-aspartate-beta-semialdehyde [(S)-ASA] and pyruvate to 4-hydroxy-tetrahydrodipicolinate (HTPA).
  Evidence for the pathway: by sequence model
Step 4 of 4: 4-hydroxy-tetrahydrodipicolinate reductase, gene dapB (CJJ81176_0228), UniProt A1VXS5, EC 1.17.1.8
  (S)-2,3,4,5-tetrahydrodipicolinate + NAD(+) + H2O = (2S,4S)-4-hydroxy-2,3,4,5-tetrahydrodipicolinate + NADH + H(+) [RHEA:35323]
  (S)-2,3,4,5-tetrahydrodipicolinate + NADP(+) + H2O = (2S,4S)-4-hydroxy-2,3,4,5-tetrahydrodipicolinate + NADPH + H(+) [RHEA:35331]
  Location: Cytoplasm
  Function: Catalyzes the conversion of 4-hydroxy-tetrahydrodipicolinate (HTPA) to tetrahydrodipicolinate.
  Evidence for the pathway: by sequence model

Sub-pathway: LL-2,6-diaminopimelate from (S)-tetrahydrodipicolinate (succinylase route)
Step 3 of 3: Succinyl-diaminopimelate desuccinylase, gene dapE (CJJ81176_1069), UniProt A1W038, EC 3.5.1.18
  N-succinyl-(2S,6S)-2,6-diaminopimelate + H2O = (2S,6S)-2,6-diaminopimelate + succinate [RHEA:22608]
  Cofactors: Zn(2+), Co(2+)
  Function: Catalyzes the hydrolysis of N-succinyl-L,L-diaminopimelic acid (SDAP), forming succinate and LL-2,6-diaminopimelate (DAP), an intermediate involved in the bacterial biosynthesis of lysine and meso-diaminopimelic acid, an essential component of bacterial cell walls.
  Evidence for the pathway: by sequence model

Sub-pathway: DL-2,6-diaminopimelate from LL-2,6-diaminopimelate
Step 1 of 1: Diaminopimelate epimerase, gene dapF (CJJ81176_1516), UniProt A1W1D0, EC 5.1.1.7
  (2S,6S)-2,6-diaminopimelate = meso-2,6-diaminopimelate [RHEA:15393]
  Location: Cytoplasm
  Evidence for the pathway: by sequence model

Pathway: L-lysine biosynthesis via DAP pathway (amino-acid biosynthesis) in Campylobacter jejuni subsp. jejuni serotype O:23/36 (strain 81-176).
